Organism: Homo sapiens
Source: PhosphoSitePlus regulatory sites

Modified sites with a known effect (1):
- S621 phosphorylation: SGGARGGsGGFGDEC | function: molecular association, regulation | process: cell motility, induced; cell adhesion, induced; cell adhesion, altered | protein binding: Lu (induced) | note: Dimerization of Lu, induce cell migration on Lamnin 521. | PMID 15975931; 31413112

Protein: BCAM (basal cell adhesion molecule (Lutheran blood group))
Protein type: Membrane protein, integral; Receptor, misc.
UniProt: P50895
